# OFD1
Type: protein
Organism: Homo sapiens
Identifier: O75665
Protein name: Centriole and centriolar satellite protein OFD1

Targets:
OFD1 up-regulates the activity of IFT88 by binding. PMID 20230748
OFD1 destabilizes ATG13 by binding. PMID 34027042
OFD1 destabilizes ULK1/Atg13/Fip200 (complex) by binding. PMID 34027042